Equation: homogentisate + O2 = 4-maleylacetoacetate + H(+)
Left side:
- homogentisate: CHEBI:16169; formula C8H7O4, charge -1; SMILES O=C([O-])Cc1cc(O)ccc1O
- O2 [dioxygen]: CHEBI:15379; formula O2, charge 0; SMILES O=O
Right side:
- 4-maleylacetoacetate: CHEBI:17105; formula C8H6O6, charge -2; SMILES O=C([O-])/C=C\C(=O)CC(=O)CC(=O)[O-]
- H(+) [hydron]: CHEBI:15378; formula H, charge 1; SMILES [H+]
Reaction SMILES (left to right): O=C([O-])CC1=CC(O)=CC=C1O.O=O>>O=C([O-])/C=C\C(=O)CC(=O)CC(=O)[O-].[H+]
Status: approved, chemically balanced.

Enzymes curated in Swiss-Prot (85 proteins, 85 organisms):
- Aspergillus fumigatus (strain ATCC MYA-4609 / CBS 101355 / FGSC A1100 / Af293) (Neosartorya fumigata): hmgA (Q4WHT9; physiological direction left-to-right; experimental; PMID:19715768, PMID:22046314)
- Aspergillus nidulans (strain FGSC A4 / ATCC 38163 / CBS 112.46 / NRRL 194 / M139) (Emericella nidulans): hmgA (Q00667; experimental; PMID:7673153)
- Homo sapiens (Human): HGD (Q93099; physiological direction left-to-right; experimental; PMID:8782815)
- Mus musculus (Mouse): Hgd (O09173; physiological direction left-to-right; experimental; PMID:7705358)
- Pseudomonas putida (strain ATCC 47054 / DSM 6125 / CFBP 8728 / NCIMB 11950 / KT2440): hmgA (Q88E47; experimental; PMID:23858455)
- Arabidopsis thaliana (Mouse-ear cress): HGO (Q9ZRA2)
- Bordetella avium (strain 197N): hmgA (Q2KYC8; by sequence model)
- Bordetella bronchiseptica (strain ATCC BAA-588 / NCTC 13252 / RB50) (Alcaligenes bronchisepticus): hmgA (Q7WNZ3; by sequence model)
- Bordetella parapertussis (strain 12822 / ATCC BAA-587 / NCTC 13253): hmgA (Q7W189; by sequence model)
- Bordetella pertussis (strain Tohama I / ATCC BAA-589 / NCTC 13251): hmgA (Q7VUG2; by sequence model)
- Bordetella petrii (strain ATCC BAA-461 / DSM 12804 / CCUG 43448 / CIP 107267 / Se-1111R): hmgA (A9I714; by sequence model)
- Bradyrhizobium diazoefficiens (strain JCM 10833 / BCRC 13528 / IAM 13628 / NBRC 14792 / USDA 110): hmgA (Q89XH1; by sequence model)
- Burkholderia ambifaria (strain ATCC BAA-244 / DSM 16087 / CCUG 44356 / LMG 19182 / AMMD) (Burkholderia cepacia (strain AMMD)): hmgA (Q0BHW3; by sequence model)
- Burkholderia ambifaria (strain MC40-6): hmgA (B1YTZ1; by sequence model)
- Burkholderia cenocepacia (strain ATCC BAA-245 / DSM 16553 / LMG 16656 / NCTC 13227 / J2315 / CF5610) (Burkholderia cepacia (strain J2315)): hmgA (B4ECX5; by sequence model)
- Burkholderia cenocepacia (strain HI2424): hmgA (A0K4Z6; by sequence model)
- Burkholderia lata (strain ATCC 17760 / DSM 23089 / LMG 22485 / NCIMB 9086 / R18194 / 383): hmgA (Q39J54; by sequence model)
- Burkholderia mallei (strain ATCC 23344): hmgA (Q62I34; by sequence model)
- Burkholderia mallei (strain NCTC 10229): hmgA (A2S9M1; by sequence model)
- Burkholderia mallei (strain NCTC 10247): hmgA (A3MMH2; by sequence model)
- Burkholderia mallei (strain SAVP1): hmgA (A1V1U3; by sequence model)
- Burkholderia multivorans (strain ATCC 17616 / 249): hmgA (A9AFM6; by sequence model)
- Burkholderia orbicola (strain AU 1054): hmgA (Q1BYQ6; by sequence model)
- Burkholderia orbicola (strain MC0-3): hmgA (B1JWJ3; by sequence model)
- Burkholderia pseudomallei (strain 1106a): hmgA (A3NYN0; by sequence model)
- Burkholderia pseudomallei (strain 1710b): hmgA (Q3JPA3; by sequence model)
- Burkholderia pseudomallei (strain K96243): hmgA (Q63RD3; by sequence model)
- Burkholderia thailandensis (strain ATCC 700388 / DSM 13276 / CCUG 48851 / CIP 106301 / E264): hmgA (Q2SYQ6; by sequence model)
- Burkholderia vietnamiensis (strain G4 / LMG 22486) (Burkholderia cepacia (strain R1808)): hmgA (A4JBW6; by sequence model)
- Caenorhabditis elegans: hgo-1 (Q9Y041)
- Caulobacter sp. (strain K31): hmgA (B0T816; by sequence model)
- Caulobacter vibrioides (strain ATCC 19089 / CIP 103742 / CB 15) (Caulobacter crescentus): hmgA (Q9A5B8; by sequence model)
- Caulobacter vibrioides (strain NA1000 / CB15N) (Caulobacter crescentus): hmgA (B8H072; by sequence model)
- Cupriavidus necator (strain ATCC 17699 / DSM 428 / KCTC 22496 / NCIMB 10442 / H16 / Stanier 337) (Ralstonia eutropha): hmgA (Q0K0L8; by sequence model)
- Cupriavidus pinatubonensis (strain JMP 134 / LMG 1197) (Cupriavidus necator (strain JMP 134)): hmgA (Q46UA4; by sequence model)
- Dictyostelium discoideum (Social amoeba): hgd (Q54QI4)
- Drosophila melanogaster (Fruit fly): Hgd (Q9VKJ0)
- Legionella pneumophila (strain Corby): hmgA (A5IBD8; by sequence model)
- Legionella pneumophila (strain Lens): hmgA (Q5WX50; by sequence model)
- Legionella pneumophila (strain Paris): hmgA (Q5X5S2; by sequence model)
- Legionella pneumophila subsp. pneumophila (strain Philadelphia 1 / ATCC 33152 / DSM 7513): hmgA (Q9S4T0; by sequence model)
- Mesorhizobium japonicum (strain LMG 29417 / CECT 9101 / MAFF 303099) (Mesorhizobium loti (strain MAFF 303099)): hmgA (Q983J4; by sequence model)
- Myxococcus xanthus (strain DK1622): hmgA (Q1D8L9; by sequence model)
- Nitrobacter hamburgensis (strain DSM 10229 / NCIMB 13809 / X14): hmgA (Q1QPR8; by sequence model)
- Oryza sativa subsp. japonica (Rice): HGO (Q5VRH4)
- Pongo abelii (Sumatran orangutan) (Pongo pygmaeus abelii): HGD (Q5RF05; physiological direction left-to-right; by similarity)
- Pseudomonas aeruginosa (strain ATCC 15692 / DSM 22644 / CIP 104116 / JCM 14847 / LMG 12228 / 1C / PRS 101 / PAO1): hmgA (Q9X4G0; by sequence model)
- Pseudomonas aeruginosa (strain LESB58): hmgA (B7VA96; by sequence model)
- Pseudomonas aeruginosa (strain UCBPP-PA14): hmgA (Q02LF6; by sequence model)
- Pseudomonas entomophila (strain DSM 28517 / CCUG 61470 / CECT 7985 / L48): hmgA (Q1I500; by sequence model)
- Pseudomonas fluorescens (strain ATCC BAA-477 / NRRL B-23932 / Pf-5): hmgA (Q4KI35; by sequence model)
- Pseudomonas fluorescens (strain Pf0-1): hmgA (Q3KHV3; by sequence model)
- Pseudomonas paraeruginosa (strain DSM 24068 / PA7) (Pseudomonas aeruginosa (strain PA7)): hmgA (A6V6F5; by sequence model)
- Pseudomonas putida (Arthrobacter siderocapsulatus): hmgA (Q6EMI9; by sequence model)
- Pseudomonas putida (strain ATCC 700007 / DSM 6899 / JCM 31910 / BCRC 17059 / LMG 24140 / F1): hmgA (A5W8Z1; by sequence model)
- Pseudomonas putida (strain GB-1): hmgA (B0KGU6; by sequence model)
- Pseudomonas putida (strain W619): hmgA (B1J390; by sequence model)
- Pseudomonas savastanoi pv. phaseolicola (strain 1448A / Race 6) (Pseudomonas syringae pv. phaseolicola (strain 1448A / Race 6)): hmgA (Q48GS7; by sequence model)
- Pseudomonas syringae pv. syringae (strain B728a): hmgA (Q4ZR64; by sequence model)
- Pseudomonas syringae pv. tomato (strain ATCC BAA-871 / DC3000): hmgA (Q87Z79; by sequence model)
- Ralstonia nicotianae (strain ATCC BAA-1114 / GMI1000) (Ralstonia solanacearum): hmgA (Q8XRZ0; by sequence model)
- Ralstonia pickettii (strain 12J): hmgA (B2UJ73; by sequence model)
- Rhizobium etli (strain ATCC 51251 / DSM 11541 / JCM 21823 / NBRC 15573 / CFN 42): hmgA (Q2K9E5; by sequence model)
- Rhizobium etli (strain CIAT 652): hmgA (B3PWZ9; by sequence model)
- Rhizobium johnstonii (strain DSM 114642 / LMG 32736 / 3841) (Rhizobium leguminosarum bv. viciae): hmgA (Q1MI52; by sequence model)
- Rhizobium leguminosarum bv. trifolii (strain WSM2304): hmgA (B5ZZA8; by sequence model)
- Rhizobium meliloti (strain 1021) (Ensifer meliloti) (Sinorhizobium meliloti): hmgA (Q9X4F5; by sequence model)
- Rhizobium rhizogenes (strain K84 / ATCC BAA-868) (Agrobacterium radiobacter): hmgA (B9JHZ9; by sequence model)
- Rhodopseudomonas palustris (strain ATCC BAA-98 / CGA009): hmgA (Q6N0T9; by sequence model)
- Rhodopseudomonas palustris (strain BisA53): hmgA (Q07T66; by sequence model)
- Rhodopseudomonas palustris (strain BisB18): hmgA (Q21AX5; by sequence model)
- Rhodopseudomonas palustris (strain BisB5): hmgA (Q13CD3; by sequence model)
- Rhodopseudomonas palustris (strain HaA2): hmgA (Q2J1P2; by sequence model)
- Rhodopseudomonas palustris (strain TIE-1): hmgA (B3QB98; by sequence model)
- Sinorhizobium fredii (strain NBRC 101917 / NGR234): hmgA (C3M930; by sequence model)
- Sinorhizobium medicae (strain WSM419) (Ensifer medicae): hmgA (A6UDD3; by sequence model)
- Streptomyces avermitilis (strain ATCC 31267 / DSM 46492 / JCM 5070 / NBRC 14893 / NCIMB 12804 / NRRL 8165 / MA-4680): hmgA (Q828S5; by sequence model)
- Streptomyces coelicolor (strain ATCC BAA-471 / A3(2) / M145): hmgA (Q9S2B5; by sequence model)
- Xanthomonas campestris pv. campestris (strain 8004): hmgA (Q4UZI9; by sequence model)
- Xanthomonas campestris pv. campestris (strain ATCC 33913 / DSM 3586 / NCPPB 528 / LMG 568 / P 25): hmgA (Q8PDA2; by sequence model)
- Xanthomonas citri pv. citri (strain 306): hmgA (Q8PQ74; by sequence model)
- Xanthomonas euvesicatoria pv. vesicatoria (strain 85-10) (Xanthomonas campestris pv. vesicatoria): hmgA (Q3BYE8; by sequence model)
- Xanthomonas oryzae pv. oryzae (strain KACC10331 / KXO85): hmgA (Q5GVE9; by sequence model)
- Xanthomonas oryzae pv. oryzae (strain MAFF 311018): hmgA (Q2NYM7; by sequence model)
- Xanthomonas oryzae pv. oryzae (strain PXO99A): hmgA (B2SM18; by sequence model)

Literature: PMID:23858455, PMID:15262943, PMID:10876237

Enzyme classification: EC 1.13.11.5, homogentisate 1,2-dioxygenase
Gene Ontology function: GO:0004411 homogentisate 1,2-dioxygenase activity
Cross-references: MetaCyc HOMOGENTISATE-12-DIOXYGENASE-RXN; Reactome R-HSA-71164.7; KEGG R02519
Rhea entry RHEA:15449.
